caudal fin regeneration enabled by scn8ab Drer
GO-CAM causal activity model. Organism: Danio rerio.
Gene products: scn8ab

Activities:
1. activity of scn8ab [PMID 35867745]
   is causally upstream of or within fin regeneration [PMID 35867745]
2. activity of scn8ab [PMID 35867745]
   is causally upstream of or within axon regeneration [PMID 35867745]